hsa-miR-181b-2-3p
Organism: Homo sapiens
Identifier: MIMAT0031893

Regulation collected from pathway and interaction resources:
- EMX2 (Homeobox protein EMX2) induces transcription of hsa-miR-181b-2-3p [TransmiR; PMID 25635127]
- MYCN (N-myc proto-oncogene protein) induces transcription of hsa-miR-181b-2-3p [TransmiR; PMID 27167114]
- SMAD3 (SMAD family member 3) induces transcription of hsa-miR-181b-2-3p [TransmiR; PMID 25410655]
- SMAD4 (SMAD family member 4) induces transcription of hsa-miR-181b-2-3p [TransmiR; PMID 25410655]
- TCF4 (Transcription factor 4) induces transcription of hsa-miR-181b-2-3p [TransmiR; PMID 21711587]
- TCF7L2 (Transcription factor 7-like 2) induces transcription of hsa-miR-181b-2-3p [TransmiR; PMID 21711587]
- TGFB1 (Transforming growth factor beta-1 proprotein) induces transcription of hsa-miR-181b-2-3p [TransmiR; PMID 20023698]